Bentonite
Homo sapiens, Comparative Toxicogenomics Database, MeSH D001546

Interactions in context:
- Bentonite inhibits the reaction [Acetylcholine results in increased activity of [CHRNA4 protein co-treated with CHRNB2 protein]] (PMID 22750351)

Effects on cell and tissue processes:
- Bentonite inhibits the reaction [Aflatoxin B1 results in increased cell death], in Caco-2 Cells (PMID 27153755)
- Bentonite inhibits the reaction [fumonisin B1 results in increased cell death], in Caco-2 Cells (PMID 27153755)
- Bentonite inhibits the reaction [ochratoxin A results in increased cell death], in Caco-2 Cells (PMID 27153755)
- Bentonite results in increased positive regulation of cell death, in Hep G2 Cells (PMID 20677180)
- Bentonite results in increased positive regulation of reactive oxygen species biosynthetic process, in Hep G2 Cells (PMID 20677180)
